(1S,2R,4R)-Neoiso-dihydrocarveol
KEGG compound C11400

[Properties]
  Formula: C10H18O
  Exact mass: 154.1358
  Mol weight: 154.2493

[Reactions]
  (1S,2R,4R)-Neoiso-dihydrocarveol + NAD+ <=> (1S,4R)-Iso-dihydrocarvone + NADH + H+ (R06384, EC 1.1.1.296)

[Pathways]
  Limonene and pinene degradation (map00903)

[Classification]
  Lipids > PR  Prenol lipids > PR01 Isoprenoids > PR0102 C10 isoprenoids (monoterpenes) > PR010209 Menthane monoterpenoids
  Phytochemical compounds > Terpenoids > Monoterpenoids (C10) > Cyclic monoterpenes

[Cross-references]
  CAS: 51773-45-6
  PubChem: 13574
  ChEBI: 50232
  LIPIDMAPS: LMPR0102090035
  3DMET: B04246
  NIKKAJI: J86.002F
